Pathway figure: Structural and Functional Architecture of the Bidirectional Gut–Brain Axis
Paper: Gut Dysbiosis Serine–Glycine Metabolism and Glioblastoma: Exploring Therapeutic Opportunities. Micol Mangano, et al. Cancers (Basel). 2026 Jun;18(11). PMC13255806, F1

Caption: Structural and Functional Architecture of the Bidirectional Gut–Brain Axis. (A) Autonomic Pathways. Extrinsic neural regulation is divided into two primary branches: A.1. Parasympathetic Pathway: mediated primarily by the vagus nerve, this branch provides bidirectional signaling. Efferent (motor) fibers travel from the hindbrain to synapse within the gut wall, while afferent (sensory) fibers transmit stimuli from the gastrointestinal tract back to the CNS. A.2. Sympathetic Pathway: originating from the spinal cord, preganglionic fibers pass through the sympathetic chain to form splanchnic nerves. These nerves synapse within prevertebral (visceral) ganglia (celiac, superior mesenteric, and inferior mesenteric), from which postganglionic fibers extend to the gut to modulate blood flow, immune activation, and epithelial permeability, particularly during the stress response. (B) The Enteric Nervous System (ENS). Operating as a semi-autonomous intermediate node embedded within the layers of the gastrointestinal (GI) wall, the ENS integrates extrinsic autonomic signals (from A.1 and A.2) with local luminal stimuli to coordinate motor and secretory reflexes, while maintaining a constant relay with the CNS. (C) The Mucosal Interface and GALT. The intestinal epithelium serves as a sensory-motor interface where specialized enteroendocrine cells and M cells sample microbial metabolites and antigens within Peyer’s patches (GALT). These signals are transduced into hormonal and neural outputs that coordinate mucosal immune defense and systemic signaling. (D) Neuroendocrine Signaling. The Hypothalamic–Pituitary–Adrenal (HPA) axis complements these neural pathways, providing a systemic endocrine route for brain-to-gut communication via the corticotropin-releasing hormone (CRH) and adrenocorticotropic hormone (ACTH) -mediated release of cortisol and other stress-related hormones
